Enoxacin
Rattus norvegicus, Comparative Toxicogenomics Database, MeSH D015365

Enoxacin binds to protein:
- Cyp1a2 (PMID 8905919)

Interactions in context:
- Enoxacin inhibits the reaction [CYP1A2 protein results in increased metabolism of Phenacetin] (PMID 8905919)
